Scheme of the biosynthetic pathway downstream to phenylalanine
Seeding of proteins into amyloid structures by metabolite assemblies may clarify certain unexplained epidemiological associations. Dorin Sade, et al. Open Biol. 2018 Jan;8(1):170229. PMC5795054, F1

Scheme of the biosynthetic pathway downstream to phenylalanine. When enzyme deficiencies occur, specific metabolites accumulate (denoted in red), leading to particular disorders (denoted in brown). PAH, phenylalanine hydroxylase; TAT, tyrosine aminotransferase; HPPD, ρ-hydroxyphenylpyruvate dioxygenase; HGD, homogentisate 1,2-dioxygenase; MAAI, maleylacetoacetate isomerase; FAH, fumarylacetoacetase; FH, fumarate hydratase.

Possible Homo sapiens genes, matched automatically to the figure's text: PAH, HPPD, HGD, FAH, FH
